3-hydroxy-3-methylglutaryl-CoA lyase HMG-CoA lyase; HMG lyase, MvaB; Hydroxymethylglutaryl-coenzymeA lyase, GnyH; 3-hydroxy-gamma-carboxygeranoyl-CoA lyase, GnyL (liuE, PA2011); also called mvaB; gnyL

Organism: Pseudomonas aeruginosa PAO1
Location: Cytoplasmic
General function: isoprenoid catabolic process, terpene catabolic process, leucine catabolic process
Specific function: catalytic activity, hydroxymethylglutaryl-CoA lyase activity

Reactions:
(S)-3-hydroxy-3-methylglutaryl-CoA <=> acetoacetate + acetyl-CoA

Gene Ontology:
Function: catalytic activity; hydroxymethylglutaryl-CoA lyase activity
Process: isoprenoid catabolic process; terpene catabolic process; leucine catabolic process